Caption: Phosphorylated AMPK increases eNOS-mediated NO availability, that accounts for the majority of AD cardioprotective effects. By responding to changes in ATP generation/consumption, AMPK plays a key role in modulating energy-consuming anabolic pathways and indirectly participates to SIRT-1 activation through increased NAD+ levels and NAD/NADH ratio. In turn, by promoting lysine deacetylation of LKB1 and subsequent translocation from nucleus to cytoplasm, SIRT-1 may sustain the LKB1-mediated activation of AMPK. Combined treatment of AD plus CC (inhibitor of AMPK) or STN (inhibitor of SIRT-1) impair the protective effects of AD preconditioning, suggesting that both AMPK and SIRT-1 are required for AD-mediated cardiovascular protection, and regulate each other activities.
Paper: Activation of AMPK/SIRT1 axis is required for adiponectin-mediated preconditioning on myocardial ischemia-reperfusion (I/R) injury in rats. Maria Assunta Potenza, et al. PLoS One. 2019;14(1):e0210654. PMC6336234, Fig 6
Pathway figure: Activation of AMPK/SIRT1 axis is required for adiponectin-mediated preconditioning on myocardial ischemia-reperfusion (I/R) injury in rats
